Organism: Homo sapiens
Location: Cytoplasm
General function: Involved in Rho guanyl-nucleotide exchange factor activity
Specific function: Acts as guanine nucleotide exchange factor (GEF) for CDC42. Promotes formation of GPHN clusters
Domains: PH (PF00169), SH3_2 (PF07653), RhoGEF (PF00621)

Associated metabolites
Guanosine triphosphate; Guanosine diphosphate; Guanosine monophosphate

Gene Ontology
Component: cell part; intracellular
Function: enzyme regulator activity; nucleoside-triphosphatase regulator activity; gtpase regulator activity; small gtpase regulator activity; ras guanyl-nucleotide exchange factor activity; rho guanyl-nucleotide exchange factor activity
Process: regulation of ras protein signal transduction; regulation of small gtpase mediated signal transduction; regulation of signal transduction; regulation of cell communication; regulation of rho protein signal transduction; regulation of cellular process; regulation of biological process; biological regulation

References
PMID 15489334, PMID 15772651, PMID 9455477, PMID 10559246, PMID 15215304

Protein: Rho guanine nucleotide exchange factor 9 (gene ARHGEF9, UniProt O43307, HMDBP11460); also called Collybistin, PEM-2 homolog, Rac/Cdc42 guanine nucleotide exchange factor 9